Reaction: (3E)-2-oxopent-3-enoate (MNXM1112488) = (2Z)-2-hydroxypenta-2,4-dienoate (MNXM1364412)
Mass and charge balanced.

The same reaction in each source database:
- MetaCyc: (2Z)-2-hydroxypenta-2,4-dienoate <=> (3E)-2-oxopent-3-enoate

Names: 2-hydroxymuconate tautomerase
EC numbers: 5.3.2.6 (2-hydroxymuconate tautomerase)
Source identifiers: MetaCyc RXN-13459
MetaNetX MNXR198682
